# hMediator complex (MED23, CDK8, CCNC)

Organism: Homo sapiens
Source: CORUM
Purification: anti bait coimmunoprecipitation; molecular sieving
Reference: PMID 11416138

The high-molecular-mass mammalian Mediator complexes have many subunits in common. However, their reported subunit compositions are not identical (PMID:10838567).

Subunits (3):
- CCNC (cyclin C): Cyclin-C
- CDK8 (cyclin dependent kinase 8): Cyclin-dependent kinase 8
- MED23 (mediator complex subunit 23): Mediator of RNA polymerase II transcription subunit 23

Functions: protein binding; nucleus; positive regulation of DNA-templated transcription
